Possible Homo sapiens genes, matched automatically to the figure's text: BCR, LYN, CD79A, BTK, SYK, MTOR

Caption: The BCR pathway has been targeted in CLL, at multiple different sites.Abbreviations: BCR, B cell receptor signaling pathway; BTK, Bruton’s tyrosine kinase; CD, cluster of differentiation; CLL, chronic lymphocytic leukemia; mTOR, mammalian target of rapamycin; PI3K, phosphoinositide 3′-kinase; PLCγ2, phospholipase C gamma 2; SYK, spleen tyrosine kinase; NF-κB, nuclear factor-kappa B.
Paper: B cell receptor pathway in chronic lymphocytic leukemia: specific role of CC-292. Jon E Arnason, et al. Immunotargets Ther. 2014;3:29-38. PMC4918232, F2
Pathway figure: B cell receptor pathway in chronic lymphocytic leukemia: specific role of CC-292.
